Compound: (R)-Phenyllactyl-CoA
KEGG compound C16257
Also called: (R)-3-(Phenyl)lactoyl-CoA

Properties
* Formula: C30H44N7O18P3S
* Exact mass: 915.1676
* Mol weight: 915.69

Reactions
* (E)-Cinnamoyl-CoA + Phenyllactate <=> trans-Cinnamate + (R)-Phenyllactyl-CoA (R07796, EC 2.8.3.17)
* (R)-Phenyllactyl-CoA <=> (E)-Cinnamoyl-CoA + H2O (R12487, EC 4.2.1.175)

Pathways
* Tropane, piperidine and pyridine alkaloid biosynthesis (map00960)
* Biosynthesis of secondary metabolites (map01110)

Cross-references
* PubChem: 47205565
* ChEBI: 11010
* J-GLOBAL: J2.799.274I
